Causal activity model. Organism: Danio rerio.

1. activity of cdc27 [PMID 38731925]
   part of: chondrocyte differentiation [PMID 38731925]
2. activity of cdc27 [PMID 38731925]
   part of: regulation of cell population proliferation [PMID 38731925]

Gene products: cdc27

Model: CNCC proliferation in pharyngeal arch enabled by cdc27 Drer